SCFAs inhibit the cAMP/PKA/CREB signaling pathway to mediate GH and PRL gene transcription in DCAPCs
Short-Chain Fatty Acids Inhibit Growth Hormone and Prolactin Gene Transcription via cAMP/PKA/CREB Signaling Pathway in Dairy Cow Anterior Pituitary Cells. Jian-Fa Wang, et al. Int J Mol Sci. 2013 Nov;14(11):21474-21488. PMC3856016, F5

SCFAs inhibit the cAMP/PKA/CREB signaling pathway to mediate GH and PRL gene transcription in DCAPCs. SCFAs bind to GPCR and lead to dissociation of heterotrimeric G protein complex into Gαi and Gβγ subunit. The exchange of GTP from GDP results in activation of the Gαi, thereby inhibiting adenylyl cyclase (AC) activity. This process results in a decrease of intracellular cAMP levels and a subsequent reduction in PKA activity. Inhibition of PKA activity inhibits CREB phosphorylation, thereby decreasing GH and PRL gene transcription directly or indirectly. The A-protomer of PTX penetrates into the host cells result in inactivation of Gαi, hence, inhibits SCFAs mediated signaling pathway. In addition, inhibition of PKA activity may result in a decreased of Ca2+ influx through decreased l-type Ca2+ channel mean open time. Therefore, SCFAs may also inhibit bovine GH and PRL secretion via Gαi-mediated inhibition of Ca2+ channel.

Candidate Homo sapiens genes, from OCR of the figure and alias matching: PRL
